nilutamide
Chrysemys picta, Comparative Toxicogenomics Database, MeSH C021277

Interactions in context:
- nilutamide inhibits the reaction [[6-fluorotestosterone co-treated with Norgestrel] binds to and results in increased activity of AR protein] (PMID 33049310)
- nilutamide binds to and results in increased activity of ESR1 protein (PMID 33049310)
- nilutamide binds to and results in increased activity of THRA protein (PMID 33049310)
